MKS1 (SGD:S000005020)
Organism: Saccharomyces cerevisiae S288C
Type: Gene Ontology causal activity model

Annotated activities:
- MKS1 acts in mitochondria-nucleus signaling pathway [physical interaction: PMID 14536080]
- MKS1 acts in negative regulation of transcription by RNA polymerase II [genetic interaction: PMID 11882290]
- MKS1 has no recorded molecular function [no data found: GO_REF:0000015]
- MKS1 acts in regulation of pseudohyphal growth [mutant phenotype: PMID 22043304]
- MKS1 acts in regulation of nitrogen utilization [mutant phenotype: PMID 10511541]
Other statements:
- MKS1 (located in cytoplasm) [direct assay: PMID 10511541]